Agonism, Androgen receptor leads to Decreased, Apoptosis (Epithelial Cells)
Key event relationship 3463, AOP-Wiki
Upstream event: Agonism, Androgen receptor
Downstream event: Decreased, Apoptosis (Epithelial Cells)

Part of:
- Androgen receptor activation leading to prostate cancer (AOP 495)